Ortholog: C-type lectin domain family 7 member A
KEGG ortholog K10074
Symbol: CLEC7A, DECTIN1, CD369

## Pathways
Phagosome (map04145)
Neutrophil extracellular trap formation (map04613)
C-type lectin receptor signaling pathway (map04625)
Tuberculosis (map05152)

## Diseases
Chronic mucocutaneous candidiasis (H01109)
Aspergillosis (H01328)

## Functional classification
KEGG Orthology (KO) > Brite Hierarchies > Protein families: genetic information processing > Membrane trafficking
KEGG Orthology (KO) > Brite Hierarchies > Protein families: signaling and cellular processes > Pattern recognition receptors
KEGG Orthology (KO) > Brite Hierarchies > Protein families: signaling and cellular processes > CD molecules
KEGG Orthology (KO) > Brite Hierarchies > Protein families: signaling and cellular processes > Lectins
Membrane trafficking > Endocytosis > Phagocytosis > C-lectin receptors
Pattern recognition receptors > Membrane-bound pattern recognition receptors > C-type lectin receptors
CD molecules > Proteins
Lectins > C-Type lectins > NK cell receptors

## Genes in model organisms
Homo sapiens (human): CLEC7A
Mus musculus (house mouse): Clec7a
Rattus norvegicus (rat): Clec7a

## References
Ariizumi K et al. Identification of a novel, dendritic cell-associated molecule, dectin-1, by subtractive cDNA cloning. J Biol Chem 275:20157-67 (2000) doi:10.1074/jbc.M909512199
Yokota K et al. Identification of a human homologue of the dendritic cell-associated C-type lectin-1, dectin-1. Gene 272:51-60 (2001) doi:10.1016/S0378-1119(01)00528-5
Zhou H et al. Variation in the ovine C-type lectin dectin-1 gene (CLEC7A). Dev Comp Immunol 34:246-9 (2010) doi:10.1016/j.dci.2009.11.002
